Possible Homo sapiens genes, matched automatically to the figure's text: GAPDH, CIT, MAL, CS, GLA

Caption: Comparative analysis of the glycolysis pathway and TCA cycle metabolites between WT and AGΔ‐GAGΔ strains. Heatmaps show log2 fold‐changes of Z‐score normalized intracellular metabolite pool sizes calculated as log2(AGΔ‐GAGΔ/WT), based on CE‐TOFMS analysis. The color scale indicates relative abundance: red denotes higher levels in AGΔ‐GAGΔ, whereas green indicates higher levels in WT. Columns represent culture times. Bar plots show extracellular concentrations (mM) of representative organic acids across timepoints measured by HPLC
Paper: Improved Mixing Properties of Stirred Fermentation of an Aspergillus oryzae Hyphal Dispersion Mutant. Shunya Susukida, et al. Biotechnol Bioeng. 2025 Jun 21;122(9). PMC12322652, F5
Pathway figure: Comparative analysis of the glycolysis pathway and TCA cycle metabolites between WT and AGΔ‐GAGΔ strains
